CNGC1
Organism: Arabidopsis thaliana
Protein name: Cyclic nucleotide-gated ion channel 1

Ligands in cell-cell communication lists:
- PAP3 (Purple acid phosphatase 3): listed by PlantPhoneDB; from IntAct; from BIOGRID